mir218a-2 (ZFIN:ZDB-MIRNAG-041228-1)
Organism: Danio rerio
Type: Gene Ontology causal activity model

Annotated activities:
- mir218a-2 has no recorded molecular function [no data found: GO_REF:0000015]
- mir218a-2 acts causally upstream of or within miRNA-mediated post-transcriptional gene silencing [author statement without traceable support: PMID 12624257]
Other statements:
- mir218a-2 has no recorded location [no data found: GO_REF:0000015]